ZHP-1-ZHP-2 complex
Organism: Caenorhabditis elegans
Complex Portal accession: CPX-5801

Required for crossover formation and subsequent chromosome segregation during meiotic recombination. During meiotic pachytene, recruited to the Synaptonemal complex (CPX-3388) in between homologous chromosome pairs, where it promotes the accumulation of pro-crossover proteins including the ZHP-3-ZHP-4 heterodimer (CPX-5802), at a designated crossover site along the recombination intermediate. Limits the number of crossover sites along a recombination intermediate by restricting the association of these pro-crossover proteins with other recombination sites during late prophase. Plays a role in chromosome remodeling following crossover formation to promote two successive rounds of chromosome segregation during meiosis.

Gene Ontology: recombination hotspot binding (GO:0010844); reciprocal meiotic recombination (GO:0007131); chromosome (GO:0005694)

Components:
- zhp-1 (Zip homologous protein 1, UniProt Q95R14)
- zhp-2 (Zip homologous protein 2, UniProt Q9U3L0)

Evidence: physical interaction evidence used in manual assertion (ECO:0000353); intact:EBI-2424457
References: PMID 29521627